Compound: 4-Chloro-L-threonyl-[L-threonyl-carrier protein]
KEGG compound C21977

Properties
* Formula: C4H7ClNO2R

Reactions
* L-Threonyl-[L-threonyl-carrier protein] + 2-Oxoglutarate + Oxygen + Cl- <=> 4-Chloro-L-threonyl-[L-threonyl-carrier protein] + Succinate + CO2 + H2O (R12176, EC 1.14.20.15)

Comment
* Generic compound in reaction hierarchy
* R=L-threonyl-carrier protein

Cross-references
* PubChem: 376219010
